EC 3.4.23.B4: Feline immunodeficiency virus protease (BRENDA) (part 2 of 2)
Reaction: the enzyme seems to have a preference for Val in P1' and Phe in P1. In contrast to the HIV-1 protease the feline immunodeficiency virus protease does not cleave the peptide KSGVFVQNGLVK at the Phe-Val bond. Gln in P2' may be inhibitory. In contrast to HIV-1 protease the feline immunodeficiency virus protease does not cleave peptide KSGNFVVNGLVK at the Phe-Val bond. Asn in P2 may be inhibitory

Talbott, R.L.; Sparger E.E.; Lovelace K.M.; Fitch W.M.; Pedersen N.C.; Luciw P.A.; Elder J.H. Nucleotide sequence and genomic organization of feline immunodeficiency virus (1989), Proc. Natl. Acad. Sci. USA, 86, 5743-5747.
Organisms: feline immunodeficiency virus
Protein: pol (P16088) (isolate Petaluma)

Dunn, B.M. Feline immunodeficiency virus retropepsin (2004), Handbook of Proteolytic Enzymes (Barrett, J. ; Rawlings, N. D. ; Woessner, J. F. , eds. ), 1, 178-182.
Organisms: feline immunodeficiency virus, feline immunodeficiency virus FIV
Protein: FIV [feline immunodeficiency virus, feline immunodeficiency virus FIV]
Reaction and mechanism: the enzyme seems to have a preference for Val in P1' and Phe in P1. In contrast to the HIV-1 protease the feline immunodeficiency virus protease does not cleave the peptide KSGVFVQNGLVK at the Phe-Val bond. Gln in P2' may be inhibitory. In contrast to HIV-1 protease the feline immunodeficiency virus protease does not cleave peptide KSGNFVVNGLVK at the Phe-Val bond. Asn in P2 may be inhibitory (structure-function relationship and analysis, Asp30 is the catalytic residue) [feline immunodeficiency virus]
Natural substrates and products: Gag-Pol polyprotein + H2O -> ? (processing of the precursor protein into several mature proteins) [feline immunodeficiency virus, feline immunodeficiency virus FIV]; the enzyme performs autolytic processing of the precursor protein of which it is a part, cutting out itself and other proteins, the Gag polyprotein occurs in different splicing forms and sizes of 50-60 kDa to 150-200 kDa [feline immunodeficiency virus, feline immunodeficiency virus FIV]
Substrates and products: Ac-RPQAYPIQTR-NH2 + H2O -> Ac-RPQAY + PIQTR-NH2 (specific cleavage between Tyr and Pro, the peptide substrate represents the linking of Ma and CA proteins of the Gag region in the Gag-Pol polyprotein of FIV) [feline immunodeficiency virus, feline immunodeficiency virus FIV]; Ac-RSQNYPIVQR-NH2 + H2O -> Ac-RSQNY + PIVQR-NH2 (specific cleavage between Tyr and Pro, the peptide substrate represents the linking of Ma and CA proteins of the Gag region in the Gag-Pol polyprotein of HIV-1) [feline immunodeficiency virus]; Gag-Pol polyprotein + H2O -> ? (cleavage between Tyr and Pro in the linking of Ma and CA proteins of the Gag region in the Gag-Pol polyprotein) [feline immunodeficiency virus, feline immunodeficiency virus FIV]; substrate specificity, cleavage sites of synthetic peptides corresponding to the natural cleavage sites of the Gag-Pol polyprotein, overview [feline immunodeficiency virus, feline immunodeficiency virus FIV]; RALTK(epsilon-ABZ)VQF(NO2)VQSKGR + H2O -> RALTK(epsilon-ABZ)VQ + F(NO2)VQSKGR (the synthetic peptide substrate mimicks the capsid/nucleocapsid cleavage site) [feline immunodeficiency virus]; RKEEGPPQAYPIQTVNGPQYR + H2O -> RKEEGPPQAY + PIQTVNGPQYR (the addition of Arg at the ends of the peptides subtrate increases the solubility, specific cleavage between Tyr and Pro, the peptide mimicks the linking of Ma and CA proteins of the Gag region in the Gag-Pol polyprotein in HIV-1) [feline immunodeficiency virus]
Metals and ions: NaCl (increasing salt concentration up to 1.5 M increases the enzyme activity) [feline immunodeficiency virus]
Inhibitors (-): Ac-GSGVFPSI[CH2NH]VVNGL-NH2 (strong inhibition of FIV retropepsin) [feline immunodeficiency virus]; Ac-naphthylalanine-Val-statine-Glu-naphthylalanine-NH2 (an inhibitor derived from aspartic proteinase inhibitors, statine is 3-hydroxy-4-amino-7-methylheptanoic acid) [feline immunodeficiency virus]; structural features of compounds with high inhibitory potency, overview, e.g. small P3 residues results in highly inhibitory compounds [feline immunodeficiency virus]
Ki: 0.00026 mM for Ac-naphthylalanine-Val-statine-Glu-naphthylalanine-NH2 [feline immunodeficiency virus]
KM: 0.033 mM for RALTK(epsilon-ABZ)VQF(NO2)VQSKGR (pH 5.3, 0.2 M NaCl, 0.1 mM EDTA, 1 mM DTT) [feline immunodeficiency virus]; 10 mM for RKEEGPPQAYPIQTVNGPQYR (pH 5.3, 37°C, 1 M NaCl) [feline immunodeficiency virus]
kcat: 0.29 s-1 for RALTK(epsilon-ABZ)VQF(NO2)VQSKGR (pH 5.3, 0.2 M NaCl, 0.1 mM EDTA, 1 mM DTT) [feline immunodeficiency virus]
Post-translational modification: proteolytic modification (the enzyme performs autolytic processing of precursor protein) [feline immunodeficiency virus]
Variants: D30N (inactive mutant) [feline immunodeficiency virus]; generation of autolysis defective mutant enzymes [feline immunodeficiency virus]
Subunits: dimer (enzyme structure analysis, the FIV retropepsin contains three large surface loops, the central core is exposed, flaps cover the active-site cleft, structure comparison with the HIV-1 retropepsin, overview) [feline immunodeficiency virus]
pH optimum: 5-6 [feline immunodeficiency virus]
Temperature optimum: 37 °C (assay at) [feline immunodeficiency virus]
Crystal structure: crystal structure determination and analysis, recombinant enzyme [feline immunodeficiency virus]
Cloning: the enzyme is encoded in the 5' end of the pol gene of FIV, nucleotide sequence determination, high-level recombinant expression, expression in Escherichia coli [feline immunodeficiency virus]
Purification: recombinant enzyme from Escherichia coli [feline immunodeficiency virus]
Application: drug development (the enzyme is a model target for development of inhibitors due to its similarity with the HIV-1 retropepsin, overview) [feline immunodeficiency virus]
Names used: Feline immunodeficiency virus retropepsin [feline immunodeficiency virus]; FIV retropepsin [feline immunodeficiency virus]; the enzyme belongs to the A2 peptidase family [feline immunodeficiency virus]

Huitron-Resendiz, S.; De Rozieres, S.; Sanchez-Alavez, M.; Buehler, B.; Lin, Y.C.; Lerner, D.L.; Henriksen, N.W.; Burudi, M.; Fox, H.S.; Torbett, B.E.; Henriksen, S.; Elder, J.H. Resolution and prevention of feline immunodeficiency virus-induced neurological deficits by treatment with the protease inhibitor TL-3 (2004), J. Virol., 78, 4525-4532.
Organisms: feline immunodeficiency virus
Protein: FIV, strain PPR
Natural substrates and products: feline immunodeficiency virus induces neurological deficits in the central nervous system of host cats which can be prevented by treatment with the feline immunodeficiency virus protease inhibitor TL-3, overview
Inhibitors (-): protease inhibitor TL-3 (the inhibitor of the feline immunodeficiency virus protease can prevent virus-induced deficits in the central nervous system of cats, overview)
Names used: feline immunodeficiency virus protease

Lin, Y.C.; Brik, A.; de Parseval, A.; Tam, K.; Torbett, B.E.; Wong, C.H.; Elder, J.H. Altered Gag polyprotein cleavage specificity of feline immunodeficiency virus/human immunodeficiency virus mutant proteases as demonstrated in a cell-based expression system (2006), J. Virol., 80, 7832-7843.
Organisms: feline immunodeficiency virus, feline immunodeficiency virus FIV
Protein: FIV [feline immunodeficiency virus, feline immunodeficiency virus FIV]
Natural substrates and products: Gag-Pol polyprotein + H2O -> ? (processing of the precursor protein) [feline immunodeficiency virus, feline immunodeficiency virus FIV]
Substrates and products: Gag-Pol polyprotein + H2O -> ? [feline immunodeficiency virus, feline immunodeficiency virus FIV]
Inhibitors (-): FIV PR exchange mutants are much more susceptible to HIV-1 protease inhibitors than the wild-type FIV protease [feline immunodeficiency virus]; protease inhibitor AB-2 (a HIV-1 protease inhibitor, IC50: 0.0011 mM) [feline immunodeficiency virus]; protease inhibitor AB-6 (a HIV-1 protease inhibitor, IC50: 0.001 mM) [feline immunodeficiency virus]; protease inhibitor AB-8 (a HIV-1 protease inhibitor, IC50: 0.008 mM) [feline immunodeficiency virus]; protease inhibitor APV-1 (a HIV-1 protease inhibitor, IC50: 0.001 mM) [feline immunodeficiency virus]; protease inhibitor RTV (a HIV-1 protease inhibitor, weak inhibition of wild-type FIV protease, IC50: 0.045 mM) [feline immunodeficiency virus]; protease inhibitor TL-3 (IC50: 90 nM) [feline immunodeficiency virus]; saquinovir (weak inhibition of wild-type protease) [feline immunodeficiency virus]
IC50: 0.00009 mM for protease inhibitor TL-3 (IC50: 90 nM) [feline immunodeficiency virus]; 0.001 mM for protease inhibitor APV-1 (a HIV-1 protease inhibitor, IC50: 0.001 mM) [feline immunodeficiency virus]; 0.001 mM for protease inhibitor AB-6 (a HIV-1 protease inhibitor, IC50: 0.001 mM) [feline immunodeficiency virus]; 0.0011 mM for protease inhibitor AB-2 (a HIV-1 protease inhibitor, IC50: 0.0011 mM) [feline immunodeficiency virus]; 0.008 mM for protease inhibitor AB-8 (a HIV-1 protease inhibitor, IC50: 0.008 mM) [feline immunodeficiency virus]; 0.045 mM for protease inhibitor RTV (a HIV-1 protease inhibitor, weak inhibition of wild-type FIV protease, IC50: 0.045 mM) [feline immunodeficiency virus]
Variants: D30N (site-directed mutagenesis, the mutant shows highly reduced activity compared to the wild-type enzyme) [feline immunodeficiency virus]; I35D (site-directed mutagenesis, the mutant shows about 30% reduced activity compared to the wild-type enzyme) [feline immunodeficiency virus]; I57G (site-directed mutagenesis, the mutant shows about 50% reduced activity compared to the wild-type enzyme) [feline immunodeficiency virus]; generation of different FIV PR mutants, by single point mutations and exchange of several amino acids comprising fragments, which show altered substrate specificity to Gag-Pol polyprotein precursor and an altered processing order compared to wild-type enzyme assessed in pseudovirions in transduced cells, FIV PR exchange mutants are much more susceptible to HIV-1 protease inhibitors than the wild-type FIV protease, overview [feline immunodeficiency virus]; N55D (site-directed mutagenesis, the mutant shows similar activity compared to the wild-type enzyme) [feline immunodeficiency virus]
Cloning: expression of wild-type and mutant FIV PRs in human 293T cells [feline immunodeficiency virus]
Application: molecular biology (the FIV-PR mutant is a mutational model system to study the molecular basis of substrate-inhibitor specificity for lentivirus proteases, especially HIV-1 protease) [feline immunodeficiency virus]
Names used: feline immunodeficiency virus protease [feline immunodeficiency virus]; FIV-PR [feline immunodeficiency virus]

Heaslet, H.; Lin, Y.C.; Tam, K.; Torbett, B.E.; Elder, J.H.; Stout, C.D. Crystal structure of an FIV/HIV chimeric protease complexed with the broad-based inhibitor, TL-3 (2007), Retrovirology, 4, 1.
Organisms: feline immunodeficiency virus
Protein: pol (P16088)
Inhibitors (-): N-[benzyloxycarbonyl]-L-Ala-N-[(1S)-1-benzyl-2-hydroxyethyl]-L-valinamide (ie. TL-3)
Variants: I37V/N55M/M56I/I57G/V59I/G62F/K63I/L97T/I98P/Q99V/P100N/L101I (crystal structure (1.7 A) of FIV protease is obtained in which 12 critical residues around the active site have been substituted with the structurally equivalent residues of HIV PR (12XFIV PR). The chimeric PR is crystallized in complex with inhibitor TL-3. Comparison of the crystal structures of the TL-3 complexes of 12X FIV and wild-type FIV PR reveal the information of additional van der Waals interactions between the enzyme inhibitor in the mutant PR. The 12X FIV PR retains the hydrogen bonding interactions between residues in the flap regions and active site involving the enzyme and the TL-3 inhibitor in comparison to both FIV PR and HIV PR. However, the flap regions of the 12X FIV PR more closely resemble those of HIV PR, having gained several stabilizing intra-flap interactions not present in wild type FIV PR)
Crystal structure: crystal structure (1.7 A) of FIV protease is obtained in which 12 critical residues around the active site have been substituted with the structurally equivalent residues of HIV PR (12XFIV PR). The chimeric PR is crystallized in complex with inhibitor TL-3. Comparison of the crystal structures of the TL-3 complexes of 12X FIV and wild-type FIV PR reveal the information of additional van der Waals interactions between the enzyme inhibitor in the mutant PR
Names used: FIV protease

Elder, J.H.; Sundstrom, M.; de Rozieres, S.; de Parseval, A.; Grant, C.K.; Lin, Y.C. Molecular mechanisms of FIV infection (2008), Vet. Immunol. Immunopathol., 123, 3-13.
Organisms: feline immunodeficiency virus
Substrates and products: both FIV and HIV-1 PRs recognize, the P4-P4 residues of peptide substrates via a long cavity in the middle of the protease. Both homodimeric PRs utilize an acid-base hydrolysis mechanism in which aspartic acids 30 and 30 activate a water molecule to perform a nucleophilic attack on the amide carbonyl between the P1 and P1 positions in various peptide substrates; FIV protease cleaves the FIV MA/CA cleavage junction efficiently. It does not cut the HIV-1 MA/CA cleavage junction, despite the presence of four identical residues in the P3-P3' position; there are three major structurally conserved regions that make up the substrate binding pockets of PR: (1) the active core region residues 30-38 for FIV (2) the flap residues 54-60 for FIV and (3) C-terminal 90s loop region residues 98-101 for FIV. Within these regions, there are 11 amino acids that differ between FIV and HIV-1 proteases. The 11 different amino acid residues in the S4-S4 subsites of FIV protease, Ile35, Ile37, Gln54, Asn55, Met56, Ile57, Val59, Ile98, Gln99, Pro100 and Leu101, most likely account for the specificity of the substrate/inhibitor binding
Inhibitors (-): inhibitors of HIV-1 protease currently employed in clinic do not inhibit FIV protease despite similarities between HIV-1 PR and FIV PR
Subunits: homodimer (with each monomer consisting of 116 amino acids)
pH optimum: 4-5
Crystal structure: the two enzymes FIV protease and HIV-1 protease are strikingly similar at the crystallographic level, particularly within the substrate binding region
Application: medicine (PR is an important target for antiviral therapies since PR is reponsible for the processing of viral Gag and Gag-Pol polyproteins into individual structural and enzymatic proteins during assembly and maturation. This proteolytic step is highly specific, ordered and essential for producing mature and infectious retrovirus particles)
Names used: FIV protease

Lin, Y.C.; Torbett, B.E.; Elder, J.H. Generation of infectious feline immunodeficiency virus (FIV) encoding FIV/human immunodeficiency virus chimeric protease (2010), J. Virol., 84, 6799-6809.
Organisms: feline immunodeficiency virus
Natural substrates and products: Gag-Pol polyprotein + H2O -> ? (FIV PR cleaves Gag polyprotein into 5 individual proteins, including matrix, capsid, p1, nucleocapsid, and p2)
Substrates and products: Ala-Leu-Thr-(4-aminobenzoic acid)-Lys-Val-Gln-p-NO2-Phe-Val-Gln-Ser-Lys-Gly + H2O -> Ala-Leu-Thr-(4-aminobenzoic acid)-Lys-Val-Gln + p-NO2-Phe-Val-Gln-Ser-Lys-Gly
Variants: I37V (mutation near the active core); I37V/N55M/V59I/I98P/Q99V/P100N (the mutant shows low-level infectivity ex vivo, and after passage, progeny that exhibits a higher growth rate emerged. The mutant enzyme is sensitive to the HIV-1 PR inhibitors lopinavir and darunavir, as well as to the broad-based inhibitor TL-3); I98P (the mutant shows low-level infectivity); L97T (in addition to poor/delayed cleavage at the FIV NC-p2 junction, inefficient processing at the FIV matrix-capsid cleavage junction by the L97T mutant is also observed); M56I (the mutant cleaves the FIV nucleocapsid-p2 site poorly); N55M (the mutant gives processing patterns essentially identical to that of wild type enzyme); P100N (the mutant shows low-level infectivity); Q99V (the mutant shows low-level infectivity); V59I (the mutant gives processing patterns essentially identical to that of wild type enzyme)
Subunits: homodimer
Names used: FIV PR; FIV protease

Luttge, B.G.; Freed, E.O. FIV Gag: virus assembly and host-cell interactions (2010), Vet. Immunol. Immunopathol., 134, 3-13.
Organisms: feline immunodeficiency virus
Natural substrates and products: Gag-Pol polyprotein + H2O -> ? (the Gag precursor is cleaved into the final mature Gag proteins matrix, capsid, nucleocapsid, spacer peptides (SP1, SP2), flanking nucleocapsid, and the C-terminal peptide p2)
Names used: FIV protease

Lin, Y.C.; Perryman, A.L.; Olson, A.J.; Torbett, B.E.; Elder, J.H.; Stout, C.D. Structural basis for drug and substrate specificity exhibited by FIV encoding a chimeric FIV/HIV protease (2011), Acta Crystallogr. Sect. D, 67, 540-548.
Organisms: feline immunodeficiency virus
Protein: pol (P16088) (Pol polyprotein including protease)
Variants: I37V/N55M/V59I/I98S/Q99V/P100N chimeric feline immunodeficiency virus protease that supports infectivity but confers sensitivity to the human immunodeficiency virus protease inhibitors darunavir and lopinavir. The protease has five replacements mimicking homologous residues in HIV protease and a sixth which mutated from Pro to Ser during selection feline immunodeficiency virus
Crystal structure: mutant I37V/N55M/V59I/I98S/Q99V/P100N in complex with HIV inhibitors darunavir and lopinavir, to 1.7 and 1.8 A resolution, respectively. A flexible 90s loop and residue 98 play roles in supporting Gag processing and infectivity, residue 37 is involved in the active site and residues 55, 57 and 59 in the flap in conferring the ability to specifically recognize HIV PR drugs. Ile37Val preserves tertiary structure but prevents steric clashes with the inhibitors. Asn55Met and Val59Ile induce a distinct kink in the flap and a new hydrogen bond to darunavir. Ile98Pro-Ser and Pro100Asn increase 90s loop flexibility, Gln99Val contributes hydrophobic contacts to the inhibitors, and Pro100Asn forms compensatory hydrogen bonds

Fumian, T.; Tuipulotu, D.; Netzler, N.; Lun, J.; Russo, A.; Yan, G.; White, P. Potential therapeutic agents for feline calicivirus infection (2018), Viruses, 10, 433 .
Organisms: feline calicivirus
Protein: ORF1 (Q66914) (genome polyprotein; FCV)
Substrates and products: Dabcyl-FRLEADDG-Edans + H2O -> Dabcyl-FRLE + ADDG-Edans
Metals and ions: NaCl (the protease activity is not inhibited with increasing NaCl concentrations up to 130 mM)
Inhibitors (-): chymostatin (slight inhibition); GC376 (75% inhibition at 0.05 mM); using cell culture assays, PPNDS, quercetagetin and GC376 do not display antiviral effects, while nitazoxanide and 2'-C-methylcytidine (2CMC) are potent inhibitors of FCV replication; nitazoxanide (slight inhibition); PPNDS; quercetagetin; rupintrivir (slight inhibition)
IC50: 0.0027 mM for PPNDS (pH 7.5, 37°C, recombinant enzyme); 0.0028 mM for quercetagetin (pH 7.5, 37°C, recombinant enzyme); 0.0187 mM for GC376 (pH 7.5, 37°C, recombinant enzyme)
KM: Michaelis-Menten kinetics; 0.0335 mM for Dabcyl-FRLEADDG-Edans (pH 7.5, 37°C, recombinant enzyme)
Subunits: x * 78000, recombinant C-terminally His-tagged viral polyprotein, SDS-PAGE
pH optimum: 7.5 (assay at)
Temperature optimum: 37 °C (assay at)
Cloning: ORF1, recombinant expression of the C-terminally His-tagged viral polyprotein in Escherichia coli strain BL21 (DE3), quantitative RT-PCR expression analysis
Purification: recombinant C-terminally His-tagged viral polyprotein from Escherichia coli strain BL21 (DE3) by nickel affinity chromatography and ultrafiltration
Names used: FCV protease